Caption: Biosynthetic pathway of terpenoids. FPP-farnesyl diphosphate, GGPP-geranylgeranyl diphosphate, GFPP-geranylfarnesyl diphosphate
Paper: Advanced applications of synthetic biology technology in biosynthesis of bioactive compounds from medicinal plants. Yingjun Liu, et al. Chin Herb Med. 2026 Jan;18(1). PMC12828132, F5
Pathway figure: Biosynthetic pathway of terpenoids
